Compound: (2E)-N-Acyl-2-dehydrotryptophan
KEGG compound C23178

## Properties
* Formula: C12H9N2O3R

## Comment
* Generic compound in reaction hierarchy

## Cross-references
* PubChem: 528799028
